GlcNAc-(1->4)-MurNAc(oyl-L-Ala-gamma-D-Glu-L-Lys-D-Ala-D-Ala)-diphosphoundecaprenol (cpd24838) in ModelSEED biochemistry

formula C94H153N8O26P2, charge -3, mass 1874.0; SMILES CC(=O)N[C@H]1[C@H](O[C@H]2[C@H](O[C@H](C)C(=O)N[C@@H](C)C(=O)N[C@H](CCC(=O)N[C@@H](CCCC[NH3+])C(=O)N[C@H](C)C(=O)N[C@H](C)C(=O)[O-])C(=O)[O-])[C@@H](NC(C)=O)[C@@H](OP(=O)([O-])OP(=O)([O-])OC/C=C(/C)CC/C=C(/C)CC/C=C(/C)CC/C=C(/C)CC/C=C(/C)CC/C=C(/C)CC/C=C(/C)CC/C=C(/C)CC/C=C(\C)CC/C=C(\C)CCC=C(C)C)O[C@@H]2CO)O[C@H](CO)[C@@H](O)[C@@H]1O; InChIKey ULXTYUPMJXVUHQ-OVTFQNCVSA-K

Synonyms: N-acetylmuramoyl-L-alanyl-D-glutamyl-L-lysyl-D-alanyl-D-alanine-diphosphoundecaprenyl-N-acetylglucosamine; Und-PP-[beta-D-GlcNAc-(1->4)]-MurNAc-L-Ala-gamma-D-Glu-L-Lys-D-Ala-D-Ala; beta-D-GlcNAc-(1->4)-MurNAc(oyl-L-Ala-gamma-D-Glu-L-Lys-D-Ala-D-Ala)-PP-Und; beta-D-GlcNAc-(1->4)-MurNAc(oyl-L-Ala-gamma-D-Glu-L-Lys-D-Ala-D-Ala)-diphosphoundecaprenol; ditrans,octacis-undecaprenyldiphospho-N-acetyl-(N-acetyl-beta-D-glucosaminyl)muramoyl-L-alanyl-gamma-D-glutamyl-L-lysyl-D-alanyl-D-alanine; undecaprenoldiphospho-beta-D-GlcNAc-(1->4)-MurNAc(oyl-L-Ala-gamma-D-Glu-L-Lys-D-Ala-D-Ala)-; undecaprenyl-pyrophosphoryl-MurNAc-(pentapeptide)-N-acetyl-beta-D-glucosamine

MetaCyc CPD-7695

Formed in:
- Bactoprenyl diphosphate => GlcNAc-(1->4)-MurNAc(oyl-L-Ala-gamma-D-Glu-L-Lys-D-Ala-D-Ala)-diphosphoundecaprenol (rxn17510, EC 2.4.1.129)
- H2O + GlcNAc-(1->4)-MurNAc(oyl-L-Ala-gamma-D-iGln-L-Lys-D-Ala-D-Ala)-diphosphoundecaprenol => NH3 + GlcNAc-(1->4)-MurNAc(oyl-L-Ala-gamma-D-Glu-L-Lys-D-Ala-D-Ala)-diphosphoundecaprenol (rxn21650)
- UDP-N-acetylglucosamine + N-acetylmuramoyl-L-alanyl-gamma-D-glutamyl-L-lysyl- D-alanyl-D-alanine-diphosphoundecaprenol <=> UDP + H+ + GlcNAc-(1->4)-MurNAc(oyl-L-Ala-gamma-D-Glu-L-Lys-D-Ala-D-Ala)-diphosphoundecaprenol (rxn25276, EC 2.4.1.227)
Consumed in:
- ATP + D-Aspartate + GlcNAc-(1->4)-MurNAc(oyl-L-Ala-gamma-D-Glu-L-Lys-D-Ala-D-Ala)-diphosphoundecaprenol <=> ADP + Phosphate + H+ + N-acetylmuramoyl-L-alanyl-D-glutamyl-N-(beta-D-asparatyl)-L-lysyl-D-alanyl-D-alanine-diphosphoundecaprenyl-N-acetylglucosamine (rxn19002, EC 6.3.1.12)
- H2O + ATP + L-Glutamine + GlcNAc-(1->4)-MurNAc(oyl-L-Ala-gamma-D-Glu-L-Lys-D-Ala-D-Ala)-diphosphoundecaprenol <=> ADP + Phosphate + L-Glutamate + H+ + GlcNAc-(1->4)-MurNAc(oyl-L-Ala-gamma-D-iGln-L-Lys-D-Ala-D-Ala)-diphosphoundecaprenol (rxn58486)
- ATP + GlcNAc-(1->4)-MurNAc(oyl-L-Ala-gamma-D-Glu-L-Lys-D-Ala-D-Ala)-diphosphoundecaprenol <=> ADP + beta-D-GlcNAc-(1->4)-Mur2Ac(oyl-L-Ala-gamma-D-O-P-Glu-L-Lys-D-Ala-D-Ala)-di-trans,octa-cis-undecaprenyl diphosphate (rxn58881)
- GlcNAc-(1->4)-MurNAc(oyl-L-Ala-gamma-D-Glu-L-Lys-D-Ala-D-Ala)-diphosphoundecaprenol + Peptidoglycan-with-L-lysine-pentapeptide <=> Bactoprenyl diphosphate + Peptidoglycan-with-L-lysine-pentapeptide (rxn60838)